PMID: 32429669 GLRX3 NUBP1 Hsap
GO-CAM causal activity model. Organism: Homo sapiens.
Gene products: GLRX3, NUBP1

Activities:
1. activity of GLRX3 [PMID 32429669]
   part of: iron-sulfur cluster assembly [PMID 32429669]
2. activity of NUBP1 [PMID 32429669]
   part of: iron-sulfur cluster assembly [PMID 32429669]
3. 2 iron, 2 sulfur cluster binding, enabled by GLRX3 [PMID 32429669]
4. iron-sulfur cluster chaperone activity, enabled by GLRX3 [PMID 32429669]
5. molecular adaptor activity, enabled by NUBP1 [PMID 32429669]
6. 4 iron, 4 sulfur cluster binding, enabled by NUBP1 [PMID 32429669]